OptFlux repository model iSR432: branched-chain amino acids
Organism: an organism that the file does not name
14 reactions.

1. _3-isopropylmalatedehydrogenase, EC 1.1.1.85
   3-Carboxy-2-hydroxy-4-methylpentanoate + NAD+ → 3-Carboxy-4-methyl-2-oxopentanoate + H+ + NADH  (cytosol)

2. _2-Oxo-4-methyl-3-carboxypentanoatedecarboxylation, EC 1.1.1.85
   3-Carboxy-4-methyl-2-oxopentanoate + H+ → 4-Methyl-2-oxopentanoate + CO2  (cytosol)

3. leucinetransaminase(irreversible), EC 2.6.1.42
   4-Methyl-2-oxopentanoate + glu-L → 2-Oxoglutarate + leu-L  (cytosol)

4. valinetransaminase, EC 2.6.1.42
   2-Oxoglutarate + val-L ⇌ 3-Methyl-2-oxobutanoate + glu-L  (cytosol)

5. _2-isopropylmalatesynthase, EC 2.3.3.13
   3-Methyl-2-oxobutanoate + Acetyl-CoA + H2O → 3-Carboxy-3-hydroxy-4-methylpentanoate + CoA + H+  (cytosol)

6. _2-isopropylmalatehydratase, EC 4.2.1.33
   2-Isopropylmaleate + H2O ⇌ 3-Carboxy-3-hydroxy-4-methylpentanoate  (cytosol)

7. isoleucinetransaminase, EC 2.6.1.42
   2-Oxoglutarate + ile-L ⇌ (S)-3-Methyl-2-oxopentanoate + glu-L  (cytosol)

8. _2-aceto-2-hydroxybutanoatesynthase, EC 2.2.1.6
   2-Oxobutanoate + H+ + Pyruvate → (S)-2-Aceto-2-hydroxybutanoate + CO2  (cytosol)

9. ketol-acidreductoisomerase(2-Acetolactate), EC 1.1.1.86
   (S)-2-Aceto-2-hydroxybutanoate + H+ + NADPH ⇌ (R)-2,3-Dihydroxy-3-methylpentanoate + NADP+  (cytosol)

10. Dihydroxy-aciddehydratase(2,3-dihydroxy-3-methylpentanoate), EC 4.2.1.9
   (R)-2,3-Dihydroxy-3-methylpentanoate → (S)-3-Methyl-2-oxopentanoate + H2O  (cytosol)

11. acetolactatesynthase, EC 2.2.1.6
   H+ + 2 Pyruvate → (S)-2-Acetolactate + CO2  (cytosol)

12. ketol-acidreductoisomerase(2,3-dihydroxy-3-methylbutanoate), EC 1.1.1.86
   (R)-2,3-Dihydroxy-3-methylbutanoate + NADP+ ⇌ (S)-2-Acetolactate + H+ + NADPH  (cytosol)

13. _3-isopropylmalatedehydratase, EC 4.2.1.33
   3-Carboxy-2-hydroxy-4-methylpentanoate ⇌ 2-Isopropylmaleate + H2O  (cytosol)

14. dihydroxy-aciddehydratase(2,3-dihydroxy-3-methylbutanoate), EC 4.2.1.9
   (R)-2,3-Dihydroxy-3-methylbutanoate → 3-Methyl-2-oxobutanoate + H2O  (cytosol)